MNXR204232: reaction in the MetaNetX namespace

Reaction: (1R,5R)-alpha-pinene (MNXM1364658) [side 1] = (1R,5R)-alpha-pinene (MNXM1364658) [side 2]
Mass and charge balanced. Transport between compartments.

The same reaction in each source database:
- VMH APPNNte: (+)-alpha-pinene [extracellular] => (+)-alpha-pinene [cytosol]
